Impaired efferocytosis in cardiovascular disease
Putting the brakes on phagocytosis: “don't‐eat‐me” signaling in physiology and disease. Shannon M Kelley, et al. EMBO Rep. 2021 Jun 4;22(6):e52564. PMC8183410, F4

Several mechanisms contribute to impaired efferocytosis in cardiovascular diseases, such as atherosclerosis (Doran et al, ). Tumor necrosis factor (TNF) signaling through the TNF receptor activates the nuclear factor‐κB pathway leading to enhanced CD47 expression on apoptotic cells in atherosclerotic lesions. Enhanced expression of the “myocardial infarct‐associated transcript” (MIAT) long non‐coding RNA inhibits processing of the microRNA, miR‐149‐5p, and in turn, results in increased CD47 expression. CD47 can bind SIRPα in cis on the phagocyte surface to inhibit phagocytosis. Loss of pro‐phagocytic receptors on the phagocyte surface including LRP1 and MerTK contributes to impaired efferocytosis. Metalloproteinase ADAM17 cleaves MerTK, resulting in soluble Mer that may act to sequester growth arrest‐specific protein 6 (Gas6) needed for recognition of phosphatidylserine (PS) on the surface of apoptotic cells. Parts of this figure were adapted from Doran et al ().
